Organism: Pseudomonas aeruginosa PAO1
Location: Cytoplasmic Membrane
Specific function: adenyl nucleotide binding

Protein: hypothetical protein (PA3258)